perfluorooctane sulfonic acid (part 25 of 39)
Mus musculus, Comparative Toxicogenomics Database, MeSH C076994

- [perfluorooctane sulfonic acid co-treated with Inulin] results in decreased expression of PLET1 mRNA (PMID 36331819)
- [perfluorooctane sulfonic acid co-treated with Cellulose] results in decreased expression of PLG mRNA (PMID 36331819)
- [perfluorooctane sulfonic acid co-treated with Pectins] results in decreased expression of PLG mRNA (PMID 36331819)
- [perfluorooctane sulfonic acid co-treated with Cellulose] results in increased expression of PLGRKT mRNA (PMID 36331819)
- [perfluorooctane sulfonic acid co-treated with Cellulose] results in decreased expression of PLIN2 mRNA (PMID 36331819)
- [perfluorooctane sulfonic acid co-treated with Inulin] results in decreased expression of PLIN2 mRNA (PMID 36331819)
- [perfluorooctane sulfonic acid co-treated with Pectins] results in decreased expression of PLIN2 mRNA (PMID 36331819)
- [perfluorooctane sulfonic acid co-treated with Cellulose] results in increased expression of PLIN3 mRNA (PMID 36331819)
- [perfluorooctane sulfonic acid co-treated with Cellulose] results in decreased expression of PLIN5 mRNA (PMID 36331819)
- [perfluorooctane sulfonic acid co-treated with Inulin] results in decreased expression of PLIN5 mRNA (PMID 36331819)
- [perfluorooctane sulfonic acid co-treated with Pectins] results in increased expression of PLK1 mRNA (PMID 36331819)
- [perfluorooctane sulfonic acid co-treated with Cellulose] results in decreased expression of PLK3 mRNA (PMID 36331819)
- [perfluorooctane sulfonic acid co-treated with Cellulose] results in decreased expression of PLK5 mRNA (PMID 36331819)
- [perfluorooctane sulfonic acid co-treated with Inulin] results in decreased expression of PLK5 mRNA (PMID 36331819)
- [perfluorooctane sulfonic acid co-treated with Cellulose] results in increased expression of PLOD1 mRNA (PMID 36331819)
- [perfluorooctane sulfonic acid co-treated with Inulin] results in increased expression of PLOD1 mRNA (PMID 36331819)
- [perfluorooctane sulfonic acid co-treated with Cellulose] results in increased expression of PLP2 mRNA (PMID 36331819)
- [perfluorooctane sulfonic acid co-treated with Cellulose] results in increased expression of PLPBP mRNA (PMID 36331819)
- [perfluorooctane sulfonic acid co-treated with Inulin] results in increased expression of PLPBP mRNA (PMID 36331819)
- [perfluorooctane sulfonic acid co-treated with Pectins] results in increased expression of PLPBP mRNA (PMID 36331819)
- [perfluorooctane sulfonic acid co-treated with Cellulose] results in increased expression of PLPP2 mRNA (PMID 36331819)
- [perfluorooctane sulfonic acid co-treated with Pectins] results in increased expression of PLPP2 mRNA (PMID 36331819)
- [perfluorooctane sulfonic acid co-treated with Cellulose] results in decreased expression of PLPP3 mRNA (PMID 36331819)
- [perfluorooctane sulfonic acid co-treated with Pectins] results in decreased expression of PLPP3 mRNA (PMID 36331819)
- [perfluorooctane sulfonic acid co-treated with Inulin] results in increased expression of PLPP6 mRNA (PMID 36331819)
- [perfluorooctane sulfonic acid co-treated with Cellulose] results in increased expression of PLPP7 mRNA (PMID 36331819)
- [perfluorooctane sulfonic acid co-treated with Inulin] results in decreased expression of PLRG1 mRNA (PMID 36331819)
- [perfluorooctane sulfonic acid co-treated with Cellulose] results in increased expression of PLS1 mRNA (PMID 36331819)
- [perfluorooctane sulfonic acid co-treated with Inulin] results in increased expression of PLS1 mRNA (PMID 36331819)
- [perfluorooctane sulfonic acid co-treated with Pectins] results in increased expression of PLS1 mRNA (PMID 36331819)
- [perfluorooctane sulfonic acid co-treated with Pectins] results in increased expression of PLSCR1 mRNA (PMID 36331819)
- [perfluorooctane sulfonic acid co-treated with Cellulose] results in increased expression of PLSCR2 mRNA (PMID 36331819)
- [Dietary Fats co-treated with perfluorooctane sulfonic acid] results in increased expression of PLTP mRNA (PMID 33483757)
- [perfluorooctane sulfonic acid co-treated with Inulin] results in increased expression of PLTP mRNA (PMID 36331819)
- [perfluorooctane sulfonic acid co-treated with Pectins] results in increased expression of PLTP mRNA (PMID 36331819)
- [perfluorooctane sulfonic acid co-treated with Inulin] results in decreased expression of PLVAP mRNA (PMID 36331819)
- [perfluorooctane sulfonic acid co-treated with Inulin] results in decreased expression of PLXNA3 mRNA (PMID 36331819)
- [perfluorooctane sulfonic acid co-treated with Cellulose] results in increased expression of PLXNA4 mRNA (PMID 36331819)
- [perfluorooctane sulfonic acid co-treated with Cellulose] results in decreased expression of PLXNB1 mRNA (PMID 36331819)
- [perfluorooctane sulfonic acid co-treated with Inulin] results in decreased expression of PLXNB1 mRNA (PMID 36331819)
- [perfluorooctane sulfonic acid co-treated with Inulin] results in increased expression of PLXNB2 mRNA (PMID 36331819)
- [perfluorooctane sulfonic acid co-treated with Pectins] results in decreased expression of PLXNC1 mRNA (PMID 36331819)
- [perfluorooctane sulfonic acid co-treated with Cellulose] results in increased expression of PLXND1 mRNA (PMID 36331819)
- [perfluorooctane sulfonic acid co-treated with Cellulose] results in decreased expression of PM20D1 mRNA (PMID 36331819)
- [perfluorooctane sulfonic acid co-treated with Cellulose] results in decreased expression of PM20D2 mRNA (PMID 36331819)
- [perfluorooctane sulfonic acid co-treated with Inulin] results in decreased expression of PMEPA1 mRNA (PMID 36331819)
- [perfluorooctane sulfonic acid co-treated with Pectins] results in decreased expression of PMEPA1 mRNA (PMID 36331819)
- [perfluorooctane sulfonic acid co-treated with Cellulose] results in increased expression of PMM1 mRNA (PMID 36331819)
- [perfluorooctane sulfonic acid co-treated with Inulin] results in increased expression of PMM1 mRNA (PMID 36331819)
- [perfluorooctane sulfonic acid co-treated with Cellulose] results in increased expression of PMPCA mRNA (PMID 36331819)
- [perfluorooctane sulfonic acid co-treated with Cellulose] results in increased expression of PMPCB mRNA (PMID 36331819)
- [perfluorooctane sulfonic acid co-treated with Inulin] results in increased expression of PMPCB mRNA (PMID 36331819)
- [perfluorooctane sulfonic acid co-treated with Pectins] results in increased expression of PMPCB mRNA (PMID 36331819)
- [perfluorooctane sulfonic acid co-treated with Cellulose] results in decreased expression of PMVK mRNA (PMID 36331819)
- [perfluorooctane sulfonic acid co-treated with Inulin] results in increased expression of PMVK mRNA (PMID 36331819)
- [perfluorooctane sulfonic acid co-treated with Pectins] results in decreased expression of PNISR mRNA (PMID 36331819)
- [perfluorooctane sulfonic acid co-treated with Cellulose] results in decreased expression of PNLDC1 mRNA (PMID 36331819)
- [perfluorooctane sulfonic acid co-treated with Cellulose] results in increased expression of PNLIPRP1 mRNA (PMID 36331819)
- [perfluorooctane sulfonic acid co-treated with Inulin] results in increased expression of PNLIPRP1 mRNA (PMID 36331819)
- [perfluorooctane sulfonic acid co-treated with Pectins] results in increased expression of PNLIPRP1 mRNA (PMID 36331819)
- [perfluorooctane sulfonic acid co-treated with Cellulose] results in increased expression of PNO1 mRNA (PMID 36331819)
- [perfluorooctane sulfonic acid co-treated with Cellulose] results in increased expression of PNPLA2 mRNA (PMID 36331819)
- [perfluorooctane sulfonic acid co-treated with Cellulose] results in decreased expression of PNPLA7 mRNA (PMID 36331819)
- [perfluorooctane sulfonic acid co-treated with Inulin] results in decreased expression of PNPLA7 mRNA (PMID 36331819)
- [perfluorooctane sulfonic acid co-treated with Pectins] results in decreased expression of PNPLA7 mRNA (PMID 36331819)
- [perfluorooctane sulfonic acid co-treated with Cellulose] results in decreased expression of PNPLA8 mRNA (PMID 36331819)
- [perfluorooctane sulfonic acid co-treated with Cellulose] results in increased expression of PNPO mRNA (PMID 36331819)
- [perfluorooctane sulfonic acid co-treated with Inulin] results in increased expression of PNPO mRNA (PMID 36331819)
- [perfluorooctane sulfonic acid co-treated with Pectins] results in increased expression of PNPO mRNA (PMID 36331819)
- [perfluorooctane sulfonic acid co-treated with Cellulose] results in decreased expression of PNRC1 mRNA (PMID 36331819)
- [perfluorooctane sulfonic acid co-treated with Inulin] results in decreased expression of PNRC1 mRNA (PMID 36331819)
- [perfluorooctane sulfonic acid co-treated with Cellulose] results in increased expression of PNRC2 mRNA (PMID 36331819)
- [perfluorooctane sulfonic acid co-treated with Cellulose] results in increased expression of PODN mRNA (PMID 36331819)
- [perfluorooctane sulfonic acid co-treated with Cellulose] results in decreased expression of PODXL mRNA (PMID 36331819)
- [perfluorooctane sulfonic acid co-treated with Cellulose] results in decreased expression of POFUT1 mRNA (PMID 36331819)
- [perfluorooctane sulfonic acid co-treated with Pectins] results in decreased expression of POLA2 mRNA (PMID 36331819)
- [perfluorooctane sulfonic acid co-treated with Cellulose] results in increased expression of POLD2 mRNA (PMID 36331819)
- [perfluorooctane sulfonic acid co-treated with Cellulose] results in increased expression of POLD4 mRNA (PMID 36331819)
- [perfluorooctane sulfonic acid co-treated with Inulin] results in increased expression of POLD4 mRNA (PMID 36331819)
- [perfluorooctane sulfonic acid co-treated with Pectins] results in increased expression of POLD4 mRNA (PMID 36331819)
- [perfluorooctane sulfonic acid co-treated with Cellulose] results in increased expression of POLDIP2 mRNA (PMID 36331819)
- [perfluorooctane sulfonic acid co-treated with Cellulose] results in increased expression of POLE mRNA (PMID 36331819)
- [perfluorooctane sulfonic acid co-treated with Cellulose] results in decreased expression of POLG mRNA (PMID 36331819)
- [perfluorooctane sulfonic acid co-treated with Pectins] results in decreased expression of POLH mRNA (PMID 36331819)
- [perfluorooctane sulfonic acid co-treated with Pectins] results in decreased expression of POLI mRNA (PMID 36331819)
- [perfluorooctane sulfonic acid co-treated with Pectins] results in increased expression of POLR1HAS mRNA (PMID 36331819)
- [perfluorooctane sulfonic acid co-treated with Cellulose] results in increased expression of POLR2E mRNA (PMID 36331819)
- [perfluorooctane sulfonic acid co-treated with Cellulose] results in increased expression of POLR2H mRNA (PMID 36331819)
- [perfluorooctane sulfonic acid co-treated with Cellulose] results in increased expression of POLR2K mRNA (PMID 36331819)
- [perfluorooctane sulfonic acid co-treated with Cellulose] results in decreased expression of POLR2M mRNA (PMID 36331819)
- [perfluorooctane sulfonic acid co-treated with Inulin] results in decreased expression of POLR3B mRNA (PMID 36331819)
- [perfluorooctane sulfonic acid co-treated with Inulin] results in increased expression of POLR3GL mRNA (PMID 36331819)
- [perfluorooctane sulfonic acid co-treated with Pectins] results in increased expression of POLR3GL mRNA (PMID 36331819)
- [perfluorooctane sulfonic acid co-treated with Inulin] results in decreased expression of POLRMT mRNA (PMID 36331819)
- [perfluorooctane sulfonic acid co-treated with Cellulose] results in decreased expression of POM121 mRNA (PMID 36331819)
- [perfluorooctane sulfonic acid co-treated with Pectins] results in decreased expression of POM121 mRNA (PMID 36331819)
- [perfluorooctane sulfonic acid co-treated with Cellulose] results in increased expression of POMT1 mRNA (PMID 36331819)
- [perfluorooctane sulfonic acid co-treated with Cellulose] results in decreased expression of POMT2 mRNA (PMID 36331819)
- [perfluorooctane sulfonic acid co-treated with Cellulose] results in decreased expression of PON2 mRNA (PMID 36331819)
- [perfluorooctane sulfonic acid co-treated with Pectins] results in decreased expression of PON2 mRNA (PMID 36331819)
- [perfluorooctane sulfonic acid co-treated with Cellulose] results in increased expression of PON3 mRNA (PMID 36331819)
- [perfluorooctane sulfonic acid co-treated with Inulin] results in increased expression of PON3 mRNA (PMID 36331819)
- [perfluorooctane sulfonic acid co-treated with Pectins] results in increased expression of PON3 mRNA (PMID 36331819)
- [perfluorooctane sulfonic acid co-treated with Pectins] results in decreased expression of POP1 mRNA (PMID 36331819)
- [perfluorooctane sulfonic acid co-treated with Pectins] results in increased expression of POP4 mRNA (PMID 36331819)
- [Dietary Fats co-treated with perfluorooctane sulfonic acid] results in increased expression of POR mRNA (PMID 32979393)
- [Dietary Fats co-treated with perfluorooctane sulfonic acid] results in increased expression of POR protein (PMID 32979393)
- [perfluorooctane sulfonic acid co-treated with Cellulose] results in increased expression of POR mRNA (PMID 36331819)
- [perfluorooctane sulfonic acid co-treated with Inulin] results in increased expression of POR mRNA (PMID 36331819)
- [perfluorooctane sulfonic acid co-treated with Pectins] results in increased expression of POR mRNA (PMID 36331819)
- PPARA protein inhibits the reaction [perfluorooctane sulfonic acid results in increased expression of POR mRNA] (PMID 20936131)
- [perfluorooctane sulfonic acid co-treated with Cellulose] results in decreased expression of PORCN mRNA (PMID 36331819)
- [perfluorooctane sulfonic acid co-treated with Pectins] results in decreased expression of PORCN mRNA (PMID 36331819)
- [perfluorooctane sulfonic acid co-treated with Cellulose] results in increased expression of POSTN mRNA (PMID 36331819)
- [perfluorooctane sulfonic acid co-treated with Pectins] results in increased expression of POSTN mRNA (PMID 36331819)
- [perfluorooctane sulfonic acid co-treated with Cellulose] results in decreased expression of PPA1 mRNA (PMID 36331819)
- [perfluorooctane sulfonic acid co-treated with Inulin] results in decreased expression of PPA1 mRNA (PMID 36331819)
- [perfluorooctane sulfonic acid co-treated with Cellulose] results in increased expression of PPA2 mRNA (PMID 36331819)
- [perfluorooctane sulfonic acid co-treated with Inulin] results in increased expression of PPA2 mRNA (PMID 36331819)
- [perfluorooctane sulfonic acid co-treated with Pectins] results in increased expression of PPA2 mRNA (PMID 36331819)
- [perfluorooctane sulfonic acid co-treated with Cellulose] results in increased expression of PPAN mRNA (PMID 36331819)
- [perfluorooctane sulfonic acid co-treated with Inulin] results in increased expression of PPAN mRNA (PMID 36331819)
- MK-886 inhibits the reaction [perfluorooctane sulfonic acid results in increased activity of PPARA protein] (PMID 17047030)
- [perfluorooctane sulfonic acid co-treated with Cellulose] results in decreased expression of PPARA mRNA (PMID 36331819)
- [perfluorooctane sulfonic acid co-treated with Inulin] results in decreased expression of PPARA mRNA (PMID 36331819)
- [perfluorooctane sulfonic acid co-treated with Pectins] results in decreased expression of PPARA mRNA (PMID 36331819)
- [perfluorooctanoic acid co-treated with perfluorooctane sulfonic acid] results in increased expression of PPARA mRNA (PMID 24374136)
- PPARA affects the susceptibility to perfluorooctane sulfonic acid (PMID 19464571)
- PPARA protein affects the reaction [perfluorooctane sulfonic acid results in increased expression of RAB9 mRNA] (PMID 28558994)
- PPARA protein affects the reaction [perfluorooctane sulfonic acid results in increased expression of RARRES1 mRNA] (PMID 28558994)
- PPARA protein inhibits the reaction [perfluorooctane sulfonic acid results in decreased expression of COXFA4 mRNA] (PMID 20936131)
- PPARA protein inhibits the reaction [perfluorooctane sulfonic acid results in decreased expression of PSMB10 mRNA] (PMID 20936131)
- PPARA protein inhibits the reaction [perfluorooctane sulfonic acid results in decreased expression of SERPIND1 mRNA] (PMID 20936131)
- PPARA protein inhibits the reaction [perfluorooctane sulfonic acid results in increased expression of VCP mRNA] (PMID 20936131)
- PPARA protein promotes the reaction [perfluorooctane sulfonic acid results in decreased expression of SAA2 mRNA] (PMID 20936131)
- PPARA protein promotes the reaction [perfluorooctane sulfonic acid results in decreased expression of SERPINF2 mRNA] (PMID 20936131)
- PPARA protein promotes the reaction [perfluorooctane sulfonic acid results in decreased expression of UGT2A2 mRNA] (PMID 20936131)
- PPARA protein promotes the reaction [perfluorooctane sulfonic acid results in increased expression of PSMA1 mRNA] (PMID 20936131)
- PPARA protein promotes the reaction [perfluorooctane sulfonic acid results in increased expression of PSMA2 mRNA] (PMID 20936131)
- PPARA protein promotes the reaction [perfluorooctane sulfonic acid results in increased expression of PSMA6 mRNA] (PMID 20936131)
- PPARA protein promotes the reaction [perfluorooctane sulfonic acid results in increased expression of PSMB3 mRNA] (PMID 20936131)
- PPARA protein promotes the reaction [perfluorooctane sulfonic acid results in increased expression of PSMB4 mRNA] (PMID 20936131)
- PPARA protein promotes the reaction [perfluorooctane sulfonic acid results in increased expression of PSMB5 mRNA] (PMID 20936131)
- PPARA protein promotes the reaction [perfluorooctane sulfonic acid results in increased expression of PSMB6 mRNA] (PMID 20936131)
- PPARA protein promotes the reaction [perfluorooctane sulfonic acid results in increased expression of PSMD13 mRNA] (PMID 20936131)
- PPARA protein promotes the reaction [perfluorooctane sulfonic acid results in increased expression of PSMD6 mRNA] (PMID 20936131)
- PPARA protein promotes the reaction [perfluorooctane sulfonic acid results in increased expression of PSMD7 mRNA] (PMID 20936131)
- PPARA protein promotes the reaction [perfluorooctane sulfonic acid results in increased expression of PSMD8 mRNA] (PMID 20936131)
- PPARA protein promotes the reaction [perfluorooctane sulfonic acid results in increased expression of PSME1 mRNA] (PMID 20936131)
- PPARA protein promotes the reaction [perfluorooctane sulfonic acid results in increased expression of SLC27A4 mRNA] (PMID 20936131)
- PPARA results in increased susceptibility to perfluorooctane sulfonic acid (PMID 20637823)
- [Dietary Fats co-treated with perfluorooctane sulfonic acid] results in increased expression of PPARG mRNA (PMID 32979393)
- perfluorooctane sulfonic acid binds to and results in increased activity of PPARG protein (PMID 33049310)
- [perfluorooctane sulfonic acid co-treated with Cellulose] results in increased expression of PPARG mRNA (PMID 36331819)
- [perfluorooctane sulfonic acid co-treated with Ethanol] results in increased expression of PPARG mRNA (PMID 40347464)
- [perfluorooctane sulfonic acid co-treated with Pectins] results in increased expression of PPARG mRNA (PMID 36331819)
- [perfluorooctane sulfonic acid co-treated with perfluorooctanoic acid co-treated with perfluoro-n-nonanoic acid co-treated with perfluorohexanesulfonic acid co-treated with ammonium 2,3,3,3-tetrafluoro-2-(heptafluoropropoxy)-propanoate] results in increased expression of PPARG mRNA (PMID 39111555)
- [perfluorooctane sulfonic acid co-treated with Cellulose] results in decreased expression of PPARGC1A mRNA (PMID 36331819)
- [perfluorooctane sulfonic acid co-treated with Inulin] results in decreased expression of PPARGC1A mRNA (PMID 36331819)
- [perfluorooctane sulfonic acid co-treated with Inulin] results in increased expression of PPCDC mRNA (PMID 36331819)
- [perfluorooctane sulfonic acid co-treated with Cellulose] results in increased expression of PPCS mRNA (PMID 36331819)
- [perfluorooctane sulfonic acid co-treated with Inulin] results in increased expression of PPCS mRNA (PMID 36331819)
- [perfluorooctane sulfonic acid co-treated with Pectins] results in decreased expression of PPFIA1 mRNA (PMID 36331819)
- [perfluorooctane sulfonic acid co-treated with Pectins] results in increased expression of PPFIA4 mRNA (PMID 36331819)
- [perfluorooctane sulfonic acid co-treated with Inulin] results in decreased expression of PPFIBP1 mRNA (PMID 36331819)
- [perfluorooctane sulfonic acid co-treated with Cellulose] results in increased expression of PPIA mRNA (PMID 36331819)
- [perfluorooctane sulfonic acid co-treated with Cellulose] results in decreased expression of PPIB mRNA (PMID 36331819)
- [perfluorooctane sulfonic acid co-treated with Cellulose] results in increased expression of PPIC mRNA (PMID 36331819)
- [perfluorooctane sulfonic acid co-treated with Cellulose] results in increased expression of PPID mRNA (PMID 36331819)
- [perfluorooctane sulfonic acid co-treated with Cellulose] results in increased expression of PPIF mRNA (PMID 36331819)
- [perfluorooctane sulfonic acid co-treated with Pectins] results in increased expression of PPIF mRNA (PMID 36331819)
- [perfluorooctane sulfonic acid co-treated with Inulin] results in increased expression of PPIL1 mRNA (PMID 36331819)
- [perfluorooctane sulfonic acid co-treated with Cellulose] results in decreased expression of PPIP5K2 mRNA (PMID 36331819)
- [perfluorooctane sulfonic acid co-treated with Inulin] results in decreased expression of PPM1D mRNA (PMID 36331819)
- [perfluorooctane sulfonic acid co-treated with Cellulose] results in increased expression of PPM1H mRNA (PMID 36331819)
- [perfluorooctane sulfonic acid co-treated with Cellulose] results in decreased expression of PPM1K mRNA (PMID 36331819)
- [perfluorooctane sulfonic acid co-treated with Cellulose] results in decreased expression of PPM1L mRNA (PMID 36331819)
- [perfluorooctane sulfonic acid co-treated with Cellulose] results in decreased expression of PPM1M mRNA (PMID 36331819)
- [perfluorooctane sulfonic acid co-treated with Cellulose] results in increased expression of PPP1CC mRNA (PMID 36331819)
- [perfluorooctane sulfonic acid co-treated with Inulin] results in increased expression of PPP1CC mRNA (PMID 36331819)
- [perfluorooctane sulfonic acid co-treated with Pectins] results in increased expression of PPP1CC mRNA (PMID 36331819)
- [perfluorooctane sulfonic acid co-treated with Cellulose] results in decreased expression of PPP1R10 mRNA (PMID 36331819)
- [perfluorooctane sulfonic acid co-treated with Pectins] results in decreased expression of PPP1R10 mRNA (PMID 36331819)
- [perfluorooctane sulfonic acid co-treated with Inulin] results in decreased expression of PPP1R13B mRNA (PMID 36331819)
- [perfluorooctane sulfonic acid co-treated with Cellulose] results in increased expression of PPP1R14B mRNA (PMID 36331819)
- [perfluorooctane sulfonic acid co-treated with Inulin] results in increased expression of PPP1R14B mRNA (PMID 36331819)
- [perfluorooctane sulfonic acid co-treated with Pectins] results in increased expression of PPP1R14B mRNA (PMID 36331819)
- [perfluorooctane sulfonic acid co-treated with Cellulose] results in decreased expression of PPP1R15B mRNA (PMID 36331819)
- [perfluorooctane sulfonic acid co-treated with Pectins] results in decreased expression of PPP1R16B mRNA (PMID 36331819)
- [perfluorooctane sulfonic acid co-treated with Cellulose] results in decreased expression of PPP1R1B mRNA (PMID 36331819)
- [perfluorooctane sulfonic acid co-treated with Inulin] results in decreased expression of PPP1R1B mRNA (PMID 36331819)
- [perfluorooctane sulfonic acid co-treated with Cellulose] results in decreased expression of PPP1R3B mRNA (PMID 36331819)
- [perfluorooctane sulfonic acid co-treated with Inulin] results in decreased expression of PPP1R3B mRNA (PMID 36331819)
- [perfluorooctane sulfonic acid co-treated with Pectins] results in decreased expression of PPP1R3B mRNA (PMID 36331819)
- [perfluorooctane sulfonic acid co-treated with Cellulose] results in decreased expression of PPP1R3C mRNA (PMID 36331819)
- [perfluorooctane sulfonic acid co-treated with Pectins] results in decreased expression of PPP1R3C mRNA (PMID 36331819)
- [perfluorooctane sulfonic acid co-treated with Inulin] results in decreased expression of PPP1R3G mRNA (PMID 36331819)
- [perfluorooctane sulfonic acid co-treated with Cellulose] results in increased expression of PPP1R42 mRNA (PMID 36331819)
- [perfluorooctane sulfonic acid co-treated with Cellulose] results in increased expression of PPP1R7 mRNA (PMID 36331819)
- [perfluorooctane sulfonic acid co-treated with Inulin] results in decreased expression of PPP1R9B mRNA (PMID 36331819)
- [perfluorooctane sulfonic acid co-treated with Cellulose] results in decreased expression of PPP2CA mRNA (PMID 36331819)
- [perfluorooctane sulfonic acid co-treated with Pectins] results in decreased expression of PPP2CB mRNA (PMID 36331819)
- [perfluorooctane sulfonic acid co-treated with Cellulose] results in increased expression of PPP2R1A mRNA (PMID 36331819)
- [perfluorooctane sulfonic acid co-treated with Cellulose] results in decreased expression of PPP2R1B mRNA (PMID 36331819)
- [perfluorooctane sulfonic acid co-treated with Inulin] results in decreased expression of PPP2R2B mRNA (PMID 36331819)
- [perfluorooctane sulfonic acid co-treated with Cellulose] results in increased expression of PPP2R3D mRNA (PMID 36331819)
- [perfluorooctane sulfonic acid co-treated with Cellulose] results in decreased expression of PPP2R5A mRNA (PMID 36331819)
- [perfluorooctane sulfonic acid co-treated with Cellulose] results in decreased expression of PPP2R5B mRNA (PMID 36331819)
- [perfluorooctane sulfonic acid co-treated with Cellulose] results in increased expression of PPP2R5C mRNA (PMID 36331819)
- [perfluorooctane sulfonic acid co-treated with Inulin] results in increased expression of PPP2R5C mRNA (PMID 36331819)
- [perfluorooctane sulfonic acid co-treated with Pectins] results in increased expression of PPP2R5C mRNA (PMID 36331819)
- [perfluorooctane sulfonic acid co-treated with Cellulose] results in decreased expression of PPP2R5E mRNA (PMID 36331819)
- [perfluorooctane sulfonic acid co-treated with Inulin] results in decreased expression of PPP2R5E mRNA (PMID 36331819)
- [perfluorooctane sulfonic acid co-treated with Cellulose] results in increased expression of PPP3CC mRNA (PMID 36331819)
- [perfluorooctane sulfonic acid co-treated with Cellulose] results in decreased expression of PPP4R3A mRNA (PMID 36331819)
- [perfluorooctane sulfonic acid co-treated with Cellulose] results in decreased expression of PPP4R3B mRNA (PMID 36331819)
- [perfluorooctane sulfonic acid co-treated with Cellulose] results in decreased expression of PPP4R4 mRNA (PMID 36331819)
- [perfluorooctane sulfonic acid co-treated with Inulin] results in increased expression of PPP5C mRNA (PMID 36331819)
- [perfluorooctane sulfonic acid co-treated with Cellulose] results in decreased expression of PPP6R3 mRNA (PMID 36331819)
- [perfluorooctane sulfonic acid co-treated with Cellulose] results in decreased expression of PPTC7 mRNA (PMID 36331819)
- [perfluorooctane sulfonic acid co-treated with Cellulose] results in decreased expression of PQBP1 mRNA (PMID 36331819)
- [perfluorooctane sulfonic acid co-treated with Cellulose] results in increased expression of PQLC2 mRNA (PMID 36331819)
- [perfluorooctane sulfonic acid co-treated with Cellulose] results in decreased expression of PRAF2 mRNA (PMID 36331819)
- [perfluorooctane sulfonic acid co-treated with Cellulose] results in increased expression of PRAG1 mRNA (PMID 36331819)
- [perfluorooctane sulfonic acid co-treated with Cellulose] results in increased expression of PRC1 mRNA (PMID 36331819)
- [perfluorooctane sulfonic acid co-treated with Cellulose] results in decreased expression of PRCC mRNA (PMID 36331819)
- [perfluorooctane sulfonic acid co-treated with Inulin] results in decreased expression of PRCC mRNA (PMID 36331819)
- [perfluorooctane sulfonic acid co-treated with Pectins] results in decreased expression of PRCC mRNA (PMID 36331819)
- [perfluorooctane sulfonic acid co-treated with Pectins] results in decreased expression of PRCP mRNA (PMID 36331819)
- [perfluorooctane sulfonic acid co-treated with Inulin] results in decreased expression of PRDM2 mRNA (PMID 36331819)
- [perfluorooctane sulfonic acid co-treated with Pectins] results in decreased expression of PRDM2 mRNA (PMID 36331819)
- [perfluorooctane sulfonic acid co-treated with Cellulose] results in increased expression of PRDX1 mRNA (PMID 36331819)
- [perfluorooctane sulfonic acid co-treated with Inulin] results in increased expression of PRDX1 mRNA (PMID 36331819)
- [perfluorooctane sulfonic acid co-treated with Pectins] results in increased expression of PRDX1 mRNA (PMID 36331819)
- [perfluorooctane sulfonic acid co-treated with Cellulose] results in increased expression of PRDX2 mRNA (PMID 36331819)
- [perfluorooctane sulfonic acid co-treated with Inulin] results in increased expression of PRDX2 mRNA (PMID 36331819)
- [perfluorooctane sulfonic acid co-treated with Pectins] results in increased expression of PRDX2 mRNA (PMID 36331819)
- [perfluorooctane sulfonic acid co-treated with Cellulose] results in increased expression of PRDX3 mRNA (PMID 36331819)
- [perfluorooctane sulfonic acid co-treated with Inulin] results in increased expression of PRDX3 mRNA (PMID 36331819)
